stellariose (cpd23437) in ModelSEED biochemistry

formula C30H52O26, charge 0, mass 828.0; SMILES OC[C@H]1O[C@H](OC[C@H]2O[C@H](O[C@]3(CO[C@H]4O[C@H](CO)[C@H](O)[C@H](O)[C@H]4O)O[C@H](CO)[C@@H](O)[C@@H]3O)[C@H](O)[C@@H](O)[C@@H]2O[C@H]2O[C@H](CO)[C@H](O)[C@H](O)[C@H]2O)[C@H](O)[C@@H](O)[C@H]1O; InChIKey ICZWAMMJCYLYCP-GPDDMXDKSA-N

Synonyms: Gal-alpha(1->6)-[Gal-alpha(1->4)]-Glc-alpha(1->2)beta-Fru-alpha(1&harr,1)-Gal); Gal-alpha(1->6)-[Gal-alpha(1->4)]-Glc-alpha(1->2)beta-Fru-alpha(1<->1)-Gal)

MetaCyc CPD-12463

Formed in:
- H2O [inside] + ATP [inside] + stellariose [outside] => ADP [inside] + Phosphate [inside] + H+ [inside] + stellariose [inside] (rxn18500, EC 3.6.3.18)
- Melitose + lychnose <=> Sucrose + stellariose (rxn21870)